Relations of Homo sapiens CMTR2 in Comparative Toxicogenomics Database, through Pathway Commons

CMTR2 is affected by Arsenic [PMID 25304211]; aflatoxin B1 [PMID 20106945]; aristolochic acid A [PMID 33212167]; dicrotophos [PMID 28302478]; formaldehyde [PMID 20655997]; paracetamol [PMID 21420995]; quercetin [PMID 21632981]; quinolin-8-ol [PMID 21632981]; sunitinib [PMID 31533062]; valproic acid [PMID 23179753, 25979313, 28001369, 29154799].